TMF1 (TATA element modulatory factor 1)
Signalling relations curated in SPIKE. Organism: Homo sapiens.

Interacts with: GFI1B (IP) [PMID 16713569]; FER (IP) [PMID 16713569]; AR [PMID 10428808]; RAB6A (IP) [PMID 16713569]